Caption: Pathway of bilirubin and urobilin generation. Plasma bilirubin levels are derived from the breakdown of red blood cells in the spleen through the action of heme oxygenase-1 (HO1) and biliverdin reductase A (BVRA). Unconjugated bilirubin is then conjugated in the liver by the enzyme uridine diphosphate glucuronosyltransferase 1A1 (UGT1A1). Conjugated bilirubin is deconjugated and then reduced in the intestine by the enzyme bilirubin reductase produced by gut bacteria to form urobilinogen. Urobilinogen is then rapidly oxidized to form urobilin, which is reabsorbed or further metabolized to stercobilin. Potential therapeutics can be developed by targeting HO1, BVRA, and UGT1A1. Created in Biorender. Michael Adenawoola (2026) https://app.biorender.com/illustrations/69de5c75c02bcd27f1f85691?slideId=032922eb-df34-4ed0-80d9-bf9d8ac070b6 (accessed on 14 April 2026)
Paper: Transforming Toxicity into Therapy: Exploring Bilirubin’s Benefits and Its Molecular Role in Cardiac Health and Disease. Michael I. Adenawoola, et al. Biomolecules. 2026 May;16(5). PMC13204531, F1
Pathway figure: Bilirubin and urobilin generation
